Pathway figure: Suggested mechanism of pinitol-induced effects on the insulin secretion pathway
Paper: Effects of a Carob-Pod-Derived Sweetener on Glucose Metabolism. Carmen Lambert, et al. Nutrients. 2018 Mar;10(3):271. PMC5872689, F6
Possible Homo sapiens genes, matched automatically to the figure's text: IL10, CAD, C4A

Caption: Suggested mechanism of pinitol-induced effects on the insulin secretion pathway. Pinitol is a glucose mimetic molecule, which is absorbed in the small intestine and distributed though the bloodstream to the whole organism. An increase in the acid labile subunit (ALS) and C4A complement proteins induce a protection of β-cells. Pro-preinsulin granules are packed inside pancreatic β-cells and secreted outside the cell as insulin, in response to nutrient intake.
